# Heroin Metabolism Pathway (SMP0000623, PW000599)

Organism: Homo sapiens
Category: Drug Metabolism

## Description
Heroin is a mu-opioid agonist. It acts on endogenous mu-opioid receptors that are spread in discrete packets throughout the brain, spinal cord and gut in almost all mammals. Heroin, along with other opioids, are agonists to four endogenous neurotransmitters. They are beta-endorphin, dynorphin, leu-enkephalin, and met-enkephalin. The body responds to heroin in the brain by reducing (and sometimes stopping) production of the endogenous opioids when heroin is present. Endorphins are regularly released in the brain and nerves, attenuating pain.

## Reactions and transport
1. Water + Heroin => Acetic acid + Morphine; catalysed by Cholinesterase (BCHE); EC 3.1.1.8; in Synapse
2. Heroin + Water => 6-Acetylmorphine + Acetic acid; catalysed by Cocaine esterase (CES2), Liver carboxylesterase 1 (CES1); in Endoplasmic Reticulum Lumen
3. Water + 6-Acetylmorphine => Morphine + Acetic acid; catalysed by Liver carboxylesterase 1 (CES1), Cocaine esterase (CES2); in Endoplasmic Reticulum Lumen

## Regulation
Activation (+): Morphine activation of Mu-type opioid receptor; Morphine [Synapse]; Mu-type opioid receptor (OPRM1) [Cell Membrane]

## Linked pathways
Morphine activation of Mu-type opioid receptor

## Proteins
Mu-type opioid receptor (OPRM1, P35372); Liver carboxylesterase 1 (CES1, P23141); Cocaine esterase (CES2, O00748); Cholinesterase (BCHE, P06276)

## Metabolites
6-Acetylmorphine; Acetic acid; Heroin; Morphine; Water

## References
PMID 16778732, PMID 7905839, PMID 7957926, PMID 7891175, PMID 25054547, PMID 3035536, PMID 3477799, PMID 1918003, PMID 8218228, PMID 8406473, PMID 9144407, PMID 9169443, PMID 14702039